IL27
Organism: Homo sapiens
Identifier: Q8NEV9
Protein name: Interleukin-27 subunit alpha

Regulation collected from pathway and interaction resources:
Signalling regulators without a cited paper, each activates IL27: STAT1 [Wang]
IRF1 (Interferon regulatory factor 1) induces transcription of IL27 [CytReg, ExTRI, GEREDB, HOCOMOCO, JASPAR, TRRUST, DoRothEA confidence A; PMID 17227910, 17548596, 17684041, 17985330, 20083668, 20435892, 24214980, 26900987]
IRF3 (Interferon regulatory factor 3) induces transcription of IL27 [CytReg, ExTRI; PMID 17548596, 20083668]
NFKB1 complex induces transcription of IL27 [CytReg, ExTRI; PMID 17985330, 20435892]
NFKB1+NFKB2 complex induces transcription of IL27 [CytReg, ExTRI; PMID 17985330, 20435892]
NFKB1+REL complex induces transcription of IL27 [CytReg, ExTRI; PMID 17985330, 20435892]
NFKB1+RELA complex induces transcription of IL27 [CytReg, ExTRI; PMID 17985330, 20435892]
NFKB1+RELB complex induces transcription of IL27 [CytReg, ExTRI; PMID 17985330, 20435892]
NFKB2 complex induces transcription of IL27 [CytReg, ExTRI; PMID 17985330, 20435892]
NFKB2+REL complex induces transcription of IL27 [CytReg, ExTRI; PMID 17985330, 20435892]
NFKB2+RELA complex induces transcription of IL27 [CytReg, ExTRI; PMID 17985330, 20435892]
NFKB2+RELB complex induces transcription of IL27 [CytReg, ExTRI; PMID 17985330, 20435892]
REL complex induces transcription of IL27 [CytReg, ExTRI; PMID 17985330, 20435892]
REL (Proto-oncogene c-Rel) induces transcription of IL27 [CytReg; PMID 17227910, 20435892]
RELA complex induces transcription of IL27 [CytReg, ExTRI; PMID 17985330, 20435892]
RELA (Transcription factor p65) induces transcription of IL27 [CytReg; PMID 17985330, 20435892]
RELA+RELB complex induces transcription of IL27 [CytReg, ExTRI; PMID 17985330, 20435892]
RELB complex induces transcription of IL27 [CytReg, ExTRI; PMID 17985330, 20435892]
REL+RELA complex induces transcription of IL27 [CytReg, ExTRI; PMID 17985330, 20435892]
REL+RELB complex induces transcription of IL27 [CytReg, ExTRI; PMID 17985330, 20435892]
STAT1 (Signal transducer and activator of transcription 1-alpha/beta) induces transcription of IL27 [ExTRI, TRRUST, DoRothEA confidence D; PMID 19124747, 22761702]
FLI1 (Friend leukemia integration 1 transcription factor) induces transcription of IL27 [CytReg; PMID 26900987]
FOS (Protein c-Fos) induces transcription of IL27 [CytReg, ExTRI, NTNU.Curated; PMID 21482740]
FOSB+JUN complex induces transcription of IL27 [CytReg, ExTRI, NTNU.Curated; PMID 21482740]
FOSB+JUNB complex induces transcription of IL27 [CytReg, ExTRI, NTNU.Curated; PMID 21482740]
FOSB+JUND complex induces transcription of IL27 [CytReg, ExTRI, NTNU.Curated; PMID 21482740]
FOSL1+JUN complex induces transcription of IL27 [CytReg, ExTRI, NTNU.Curated; PMID 21482740]
FOSL1+JUNB complex induces transcription of IL27 [CytReg, ExTRI, NTNU.Curated; PMID 21482740]
FOSL1+JUND complex induces transcription of IL27 [CytReg, ExTRI, NTNU.Curated; PMID 21482740]
FOSL2+JUN complex induces transcription of IL27 [CytReg, ExTRI, NTNU.Curated; PMID 21482740]
FOSL2+JUNB complex induces transcription of IL27 [CytReg, ExTRI, NTNU.Curated; PMID 21482740]
FOSL2+JUND complex induces transcription of IL27 [CytReg, ExTRI, NTNU.Curated; PMID 21482740]
FOS+JUN complex induces transcription of IL27 [CytReg, ExTRI, NTNU.Curated; PMID 21482740]
FOS+JUNB complex induces transcription of IL27 [CytReg, ExTRI, NTNU.Curated; PMID 21482740]
FOS+JUND complex induces transcription of IL27 [CytReg, ExTRI, NTNU.Curated; PMID 21482740]
IRF7 (Interferon regulatory factor 7) induces transcription of IL27 [CytReg; PMID 20083668]
IRF8 (Interferon regulatory factor 8) induces transcription of IL27 [CytReg, ExTRI, GEREDB; PMID 20435892]
IRF9 (Interferon regulatory factor 9) inhibits (majority of sources) or activates IL27 [CytReg, JASPAR, TRRUST, DoRothEA confidence A; PMID 20083668]
JUN complex induces transcription of IL27 [CytReg, ExTRI, NTNU.Curated; PMID 21482740]
JUNB complex induces transcription of IL27 [CytReg, ExTRI, NTNU.Curated; PMID 21482740]
JUNB (Transcription factor JunB) induces transcription of IL27 [CytReg; PMID 21482740]
JUNB+JUND complex induces transcription of IL27 [CytReg, ExTRI, NTNU.Curated; PMID 21482740]
JUND complex induces transcription of IL27 [CytReg, ExTRI, NTNU.Curated; PMID 21482740]
JUN+JUNB complex induces transcription of IL27 [CytReg, ExTRI, NTNU.Curated; PMID 21482740]
JUN+JUND complex induces transcription of IL27 [CytReg, ExTRI, NTNU.Curated; PMID 21482740]
NFKB1 (Nuclear factor NF-kappa-B p105 subunit) induces transcription of IL27 [CytReg; PMID 17985330]
STAT2 (Signal transducer and activator of transcription 2) induces transcription of IL27 [CytReg; PMID 20083668]
Binding partners, no direction known: EBI3 [HINT, Wang; PMID 20974977, 35579417, 36261006, 36930708]

Intercellular roles and location: extracellular, intracellular, ligand, receptor, secreted
SignaLink pathways: JAK/STAT